crocacin biosynthetic gene cluster from Chondromyces crocatus (MIBiG BGC0000974)

Organism: Chondromyces crocatus (NCBI taxon 52)
Biosynthetic class: NRPS, Type I; PKS
Locus: FN547928.1
Annotation: completeness unknown, quality questionable.

Compounds
crocacin: C31H42N2O6, 538.3043 Da; SMILES COC(\C=C\C1=CC=CC=C1)C(C)C(OC)C(C)\C=C\C(\C)=C\C(=O)N\C=C/C\C=C/C(=O)NCC(=O)OC; bioactivity: antifungal, cytotoxic; database ids npatlas:NPA011357, pubchem:6476008

Genes, in cluster order
CBD77727.1 (704 aa, + strand): hypothetical protein
CBD77728.1 (608 aa, + strand): hypothetical protein. predicted role: biosynthetic, additional; domains Pkinase, APH
CBD77730.1 (614 aa, + strand): hypothetical protein
croA (CBD77732.1; 2588 aa, + strand): polyketide synthase. predicted role: biosynthetic; domain order CAL_domain - ACP - PKS_KS(Hybrid-KS) - PKS_AT - oMT - PKS_KR - PKS_PP
croB (CBD77734.1; 1902 aa, + strand): polyketide synthase. predicted role: biosynthetic; domain order PKS_KS(Hybrid-KS) - PKS_AT - oMT - PKS_KR - ACP
croC (CBD77736.1; 1878 aa, + strand): polyketide synthase. predicted role: biosynthetic; domain order PKS_KS(Hybrid-KS) - PKS_AT - PKS_DH - PKS_KR - PKS_PP
croD (CBD77738.1; 930 aa, + strand): polyketide synthase. predicted role: biosynthetic; domain order PKS_KS(Hybrid-KS) - PKS_AT
croE (CBD77739.1; 417 aa, + strand): hydroxymethylglutaryl-coenzyme A. predicted role: biosynthetic, additional
croF (CBD77741.1; 267 aa, + strand): enoyl-coA-hydratase/isomerase. predicted role: biosynthetic, additional; domain order ECH
croG (CBD77742.1; 262 aa, + strand): enoyl-coA-hydratase/isomerase. predicted role: biosynthetic, additional; domain order ECH
croH (CBD77744.1; 83 aa, + strand): acyl carrier protein. predicted role: biosynthetic, additional; domain order PKS_PP
croI (CBD77746.1; 2963 aa, + strand): non-ribosomal peptide synthetase/polyketide synthase. predicted role: biosynthetic; domain order Condensation_LCL - AMP-binding - PCP - PKS_KS(Hybrid-KS) - PKS_AT - PKS_DH - PKS_KR - PKS_PP
croJ (CBD77748.1; 1894 aa, + strand): polyketide synthase. predicted role: biosynthetic; domain order PKS_KS(Hybrid-KS) - PKS_AT - PKS_DH - PKS_KR - PKS_PP
croK (CBD77749.1; 1536 aa, + strand): non-ribosomal peptide synthetase. predicted role: biosynthetic; domain order Condensation_LCL - AMP-binding - PCP - Condensation_DCL
croL (CBD77751.1; 240 aa, + strand): O-methyltransferase. predicted role: biosynthetic, additional
CYP450 (CBD77752.1; 415 aa, - strand): cytochrome P450. predicted role: biosynthetic, additional; domains p450
CBD77754.1 (692 aa, - strand): hypothetical protein. predicted role: biosynthetic; domain order CAL_domain - PKS_PP
CBD77756.1 (151 aa, - strand): hypothetical protein
ccp (CBD77757.1; 448 aa, - strand): cytochrome-c peroxidase
CBD77759.1 (372 aa, + strand): hypothetical protein
CBD77761.1 (260 aa, + strand): hypothetical protein

Assembly line
Modules named Unk have no recorded position, so they may be out of order or listed twice.
Module Unk01 on croI (NRPS type1): adenylation selecting glycine
Module Unk02 on croK (NRPS type1): adenylation selecting glycine

References: PMID 24981773